MET28 (SGD:S000001456)
Organism: Saccharomyces cerevisiae S288C
Type: Gene Ontology causal activity model

Annotated activities:
- MET28 has RNA polymerase II-specific DNA-binding transcription factor binding; input MET4 [physical interaction: PMID 8665859]
- MET28 has RNA polymerase II-specific DNA-binding transcription factor binding [direct assay: PMID 8665859]
- MET28 acts in positive regulation of transcription regulatory region DNA binding (input CBF1) [direct assay: PMID 9171357]
- MET28 acts in regulation of amino acid biosynthetic process [mutant phenotype: PMID 8665859]
- MET28 acts in regulation of transcription by RNA polymerase II [mutant phenotype: PMID 8665859]
Other statements:
- MET28 (located in nucleus) [high throughput direct assay: PMID 14562095]
- MET28 (part of Cbf1-Met4-Met28 complex) [direct assay: PMID 9171357]